Organism: Escherichia coli K-12
Assembly: Heterooctamer

Components:
1. iron cation (CHEBI:24875), 4 copies
2. Fe2S2 iron-sulfur cluster (CHEBI:49601), 1 copy
3. FAD(3-) (CHEBI:57692)
4. paaA (1,2-phenylacetyl-CoA epoxidase, subunit A, UniProt P76077), 2 copies
5. paaB (1,2-phenylacetyl-CoA epoxidase, subunit B, UniProt P76078), 2 copies
6. paaC (1,2-phenylacetyl-CoA epoxidase, subunit C, UniProt P76079), 2 copies
7. paaE (1,2-phenylacetyl-CoA epoxidase, subunit E, UniProt P76081), 1 copy

EC: 1.14.13.149
PDB structures: 3pwq, 3pw8, 3pw1, 3pvy, 3pvr, 3pvt
Evidence: biological system reconstruction evidence based on inference from background scientific knowledge used in manual assertion (ECO:0005547)
References: PMID 26075354

Complex: paaABCE phenylacetyl-CoA monooxygenase complex
Complex Portal accession: CPX-2844

Mono-oxygenase which converts phenylacetate (PA)-CoA to its 1,2-epoxide derivative, ring 1,2-epoxyphenylacetyl-CoA, as part of the PA utilization pathway, the main mechanism for degradation of a variety of organic compounds. Also catalyzes the reverse deoxygenation reaction (distinguish from dioxygenation), in which 2H+ equivalents are used to yield phenylacetyl-CoA and water when toxic epoxides accumulates due to inadequate processing by the downstream enzymes paaG (P77467) and paaZ (P77455).

Properties: paaAC forms a catalytic core with a monooxygenase fold with paaA being the catalytic subunit and paaC the structural subunit. paaE acts as a class IA reductase and the paaB subunit may be directly involved in electron transport. The stoichiometry of paaB is not completely resolved and may vary between 2-4 molecules per complex. paaD (P76080) is a putative member: it was shown to be indispensable for the function of paaABCE monooxygenase complex in vivo but its presence was not required for catalysis in vitro.

Gene Ontology: phenylacetyl-CoA 1,2-epoxidase complex (GO:0062077); phenylacetyl-CoA 1,2-epoxidase activity (GO:0097266); phenylacetate catabolic process (GO:0010124); cytosol (GO:0005829)